iECOK1_1307: Lysine Metabolism
Organism: Escherichia coli IHE3034
3 reactions and 3 genes.

1. Piperideine dehydrogenase (PPRDNDH), EC 1.5.1
   2 H2O + Nicotinamide adenine dinucleotide + Piperideine -> 5-Aminopentanoate + H+ + Nicotinamide adenine dinucleotide - reduced  (cytosol)
   Genes: garR [ECOK1_3548]

2. Glutarate-semialdehyde:NAD+ oxidoreductase (OXPTNDH), EC 1.2.1.20
   H2O + Nicotinamide adenine dinucleotide + 5-Oxopentanoate <-> Glutarate + 2 H+ + Nicotinamide adenine dinucleotide - reduced  (cytosol)
   Genes: gabD [ECOK1_3027]

3. Glutaryl-CoA synthetase (GLCOAS), EC 6.2.1.6
   ATP + Coenzyme A + Glutarate -> ADP + Glutaryl-CoA mitochondria + Phosphate  (cytosol)
   Genes: sucD [ECOK1_0728]

Genes: garR, gabD, sucD